Pathway: chorismate biosynthesis
Organism: Pseudomonas fluorescens (strain Pf0-1)

Class: Metabolic intermediate biosynthesis

Sub-pathway: chorismate from D-erythrose 4-phosphate and phosphoenolpyruvate
Step 2 of 7: 3-dehydroquinate synthase, gene aroB (Pfl01_0411), UniProt Q3KJA1, EC 4.2.3.4
  7-phospho-2-dehydro-3-deoxy-D-arabino-heptonate = 3-dehydroquinate + phosphate [RHEA:21968]
  Cofactors: Co(2+), Zn(2+), NAD(+)
  Location: Cytoplasm
  Evidence for the pathway: by sequence model
Step 5 of 7: Shikimate kinase, gene aroK (Pfl01_0410), UniProt Q3KJA2, EC 2.7.1.71
  shikimate + ATP = 3-phosphoshikimate + ADP + H(+) [RHEA:13121]
  Cofactors: Mg(2+)
  Location: Cytoplasm
  Function: Catalyzes the specific phosphorylation of the 3-hydroxyl group of shikimic acid using ATP as a cosubstrate.
  Evidence for the pathway: by sequence model
Step 7 of 7: Chorismate synthase, gene aroC (Pfl01_1722), UniProt Q3KFJ1, EC 4.2.3.5
  5-O-(1-carboxyvinyl)-3-phosphoshikimate = chorismate + phosphate [RHEA:21020]
  Cofactors: FMNH2
  Function: Catalyzes the anti-1,4-elimination of the C-3 phosphate and the C-6 proR hydrogen from 5-enolpyruvylshikimate-3-phosphate (EPSP) to yield chorismate, which is the branch point compound that serves as the starting substrate for the three terminal pathways of aromatic amino acid biosynthesis. This reaction introduces a second double bond into the aromatic ring system.
  Evidence for the pathway: by sequence model
